Type: protein
Organism: Homo sapiens

Targets:
- [this protein] is a component of SF3b (complex). PMID 32140746
- [this protein] is a component of U2 snRNP complex (complex). PMID 30765414

Regulator: SF3B2
Identifier: Q13435
Protein name: Splicing factor 3B subunit 2